MIBiG BGC0001442: actinonin

Organism: Streptomyces sp. strain ATCC 14903 (NCBI taxon 1931)
Biosynthetic class: NRPS, Type I
Locus: KY906183.1
Annotation: completeness complete, quality questionable.

Compounds
- actinonin: C19H35N3O5, 385.2577 Da; SMILES [H][C@@](CCCCC)(CC(=O)NO)C(=O)N[C@@]([H])(C(C)C)C(=O)N1CCC[C@H]1CO; bioactivity: antibacterial, inhibitor; structure evidence: NMR; Mass spectrometry; database ids npatlas:NPA07269, pubchem:443600

Assembly line
Module 1 on actH (NRPS type1): adenylation selecting threonine [Sequence-based prediction]
Module 2 on actE (NRPS type1): condensation (LCL) - adenylation selecting proline [Sequence-based prediction]

Genes, in cluster order
- ATJ33995.1: LacI family transcription regulator. predicted role: regulatory
- ATJ33996.1: MFS transporter. predicted role: transport
- ATJ33997.1: beta-glucosidase
- actA (ATJ33998.1): dipeptidyl-peptidase. predicted role: biosynthetic, additional; domains PF00561, Peptidase_S9
- actB (ATJ33999.1): ABC transporter
- actC (ATJ34000.1): methylmalonyl-CoA epimerase
- actD (ATJ34001.1): methylmalonyl-CoA mutase
- actE (ATJ34002.1): non-ribosomal peptide synthetase. predicted role: biosynthetic; domain order Condensation_LCL - AMP-binding - PCP - TD
- actF (ATJ34003.1): crotonyl-CoA reductase. predicted role: biosynthetic, additional; domain order PKS_ER
- actG (ATJ34004.1): non-ribosomal peptide synthetase. predicted role: biosynthetic; domain order Condensation_LCL - PCP
- actH (ATJ34005.1): adenylation domain-containing protein. predicted role: biosynthetic, additional; domain order AMP-binding
- actI (ATJ34006.1): AurF-like N-oxygenase. predicted role: biosynthetic, additional; domains AurF
- actJ (ATJ34007.1): asparagine synthetase B. predicted role: biosynthetic, additional; domains GATase_7, Asn_synthase
- actK (ATJ34008.1): amidase. predicted role: biosynthetic, additional
- actL (ATJ34009.1): TetR family transcription regulator. predicted role: regulatory
- ATJ34010.1: MFS transporter. predicted role: transport
- ATJ34011.1: short-chain dehydrogenase. predicted role: biosynthetic, additional; domain order PKS_KR
- ATJ34012.1: membrane protein

References: PMID 13900478, PMID 27616570, PMID 27428963